Riboflavin biosynthesis in Methanosphaera stadtmanae (strain ATCC 43021 / DSM 3091 / JCM 11832 / MCB-3)

Class: Cofactor biosynthesis

Member: 2-amino-5-formylamino-6-ribosylaminopyrimidin-4(3H)-one 5'-monophosphate deformylase, gene arfB (Msp_1177), UniProt Q2NF45, EC 3.5.1.102
  2-amino-5-formylamino-6-(5-phospho-D-ribosylamino)pyrimidin-4(3H)-one + H2O = 2,5-diamino-6-(1-D-ribosylamino)pyrimidin-4(3H)-one 5'-phosphate + formate + H(+) [RHEA:27282]
  Cofactors: Fe(2+), Zn(2+)
  Evidence for the pathway: by sequence model
